S-adenosylmethioninamine biosynthesis in Salmonella typhi

Class: Amine and polyamine biosynthesis

Sub-pathway: S-adenosylmethioninamine from S-adenosyl-L-methionine
Step 1 of 1: S-adenosylmethionine decarboxylase proenzyme, gene speD (STY0187), UniProt Q8Z9E3, EC 4.1.1.50
  S-adenosyl-L-methionine + H(+) = S-adenosyl 3-(methylsulfanyl)propylamine + CO2 [RHEA:15981]
  Cofactors: pyruvate
  Function: Catalyzes the decarboxylation of S-adenosylmethionine to S-adenosylmethioninamine (dcAdoMet), the propylamine donor required for the synthesis of the polyamines spermine and spermidine from the diamine putrescine.
  Evidence for the pathway: by sequence model
